Compound: 2,4-Dichloro-3-oxoadipate
KEGG compound C18244

Properties:
Formula: C6H6Cl2O5
Exact mass: 227.9592
Mol weight: 229.0148

Reactions:
2,3,5-Trichloromaleylacetate + 2 NADH + 2 H+ <=> 2,4-Dichloro-3-oxoadipate + 2 NAD+ + Hydrochloric acid (R09137, EC 1.3.1.32)
2,3,5-Trichloromaleylacetate + 2 NADPH + 2 H+ <=> 2,4-Dichloro-3-oxoadipate + 2 NADP+ + Hydrochloric acid (R09138, EC 1.3.1.32)
2,4-Dichloro-3-oxoadipate <=> CO2 (R09139)

Pathways:
Chlorocyclohexane and chlorobenzene degradation (map00361)
Microbial metabolism in diverse environments (map01120)

Cross-references:
PubChem: 103061426
ChEBI: 177909 19345
